MNXR108186: 3-hydroxy-2-methylpyridine-4,5-dicarboxylate 4-carboxy-lyase

Reaction: CO2 + 3-hydroxy-2-methylpyridine-5-carboxylate = H(+) + 5-hydroxy-6-methylpyridine-3,4-dicarboxylate
Mass and charge balanced.
Compounds:
- CO2 (MNXM13; chebi:16526), CO2, charge 0, SMILES O=C=O
- 3-hydroxy-2-methylpyridine-5-carboxylate (MNXM1533; chebi:57528), C7H6NO3, charge -1, SMILES CC1=C(O)C=C(C(=O)[O-])C=N1
- H(+) (MNXM1; mnx:PROTON), H, charge 1, SMILES [H+]
- 5-hydroxy-6-methylpyridine-3,4-dicarboxylate (MNXM3187; chebi:77620), C8H5NO5, charge -2, SMILES CC1=C([O-])C(C(=O)[O-])=C(C(=O)[O-])C=[NH+]1
EC numbers: 4.1.1.51 (3-hydroxy-2-methylpyridine-4,5-dicarboxylate 4-decarboxylase)

The same reaction in each source database:
- KEGG R03461 (3-hydroxy-2-methylpyridine-4,5-dicarboxylate 4-carboxy-lyase): 3-Hydroxy-2-methylpyridine-4,5-dicarboxylate <=> 3-Hydroxy-2-methylpyridine-5-carboxylate + CO2
- MetaCyc 4.1.1.51-RXN: 3-hydroxy-2-methylpyridine-4,5-dicarboxylate + H+ => 3-hydroxy-2-methylpyridine-5-carboxylate + CO2
- Rhea 13669: 5-hydroxy-6-methylpyridine-3,4-dicarboxylate + H(+) = 3-hydroxy-2-methylpyridine-5-carboxylate + CO2
- ModelSEED rxn02477 (3-Hydroxy-2-methylpyridine-4,5-dicarboxylate 4-carboxy-lyase; 3-hydroxy-2-methylpyridine-4,5-dicarboxylate 4-carboxy-lyase; 3-hydroxy-2-methylpyridine-4,5-dicarboxylate 4-carboxy-lyase (3-hydroxy-2-methylpyridine-5-carboxylate-forming); 3-hydroxy-2-methylpyridine-4,5-dicarboxylate 4-decarboxylase; R03461): H+ + 3-Hydroxy-2-methylpyridine-4,5-dicarboxylate = CO2 + 3-Hydroxy-2-methylpyridine-5-carboxylate
